Organism: Mus musculus

Receptors in cell-cell communication lists:
- [this ligand] (Junctional adhesion molecule C): listed by Baccin 2020, CellChatDB v2, ConnectomeDB2025, NicheNet v1; JAM signalling; cell-cell contact; KEGG: mmu04514; inferred from the human pair; membrane ligand; curators' verdict: correct; PMID 16118203
- Itgam (Integrin alpha-M): listed by CellTalkDB, ConnectomeDB2025, NicheNet v1; PMID 12208882, 16093349
- Itgb1 (Integrin beta-1): listed by CellTalkDB, LIANA mouse consensus, OmniPath ligrecextra; PMID 17099249, 32196115
- Itgb2 (Integrin beta-2): listed by CellTalkDB, ConnectomeDB2025, NicheNet v1; PMID 15485832, 12208882, 16093349
- Jam2 (Junctional adhesion molecule B): listed by Baccin 2020, ConnectomeDB2025, NicheNet v1; membrane ligand; curators' verdict: correct; PMID 24357068
- F11r (Junctional adhesion molecule A): listed by CellChatDB v2, OmniPath ligrecextra; JAM signalling; cell-cell contact; KEGG: mmu04514; PMID 15065765
- Itgam+Itgb2: listed by CellChatDB v2, LIANA mouse consensus; JAM signalling; cell-cell contact; KEGG: mmu04514; PMID 16118203
- D3YYP8: listed by OmniPath ligrecextra; PMID 12208882
- F2rl2 (Proteinase-activated receptor 3): listed by NicheNet v1; predicted
- Itga4 (Integrin alpha-4): listed by CellTalkDB; PMID 19740376
- Itgal (Integrin alpha-L): listed by CellTalkDB; PMID 29282280
- Itgam+Itgb2l: listed by CellChatDB v2; JAM signalling; cell-cell contact; KEGG: mmu04514
- Itgax (Integrin alpha-X): listed by NicheNet v1; predicted

Ligand: Jam3
Protein name: Junctional adhesion molecule C